Ligand: MK-912
Type: synthetic organic

Targets:
1. α2A-adrenoceptor [ADRA2A] (antagonist; pKi 8.7; human; PMID 35224877)
2. α2B-adrenoceptor [ADRA2B] (antagonist; pKi 8.2; human; PMID 35224877)
3. α2C-adrenoceptor [ADRA2C] (antagonist; pIC50 8.2-9.6; human; PMID 25080296)
4. α2C-adrenoceptor [ADRA2C] (antagonist; pKi 9.8-10.0; human; PMID 35224877)